# INTS14
Organism: Homo sapiens
Identifier: Q96SY0
Protein name: Integrator complex subunit 14

Regulation collected from pathway and interaction resources:
AR (Androgen receptor) regulates transcription of INTS14 [HTRIdb; PMID 20610535]
Binding partners, no direction known: INTS10 [HINT, IntAct; PMID 26496610, 32647223, 33548203, 33961781, 38570683]; INTS13 [HINT, IntAct; PMID 26496610, 32647223, 33548203, 38570683]

Intercellular roles and location: intracellular